# compound 2j [PMID: 41873579]
Type: synthetic organic

Targets:
1. MAPK interacting serine/threonine kinase 1 [MKNK1] (inhibitor, inhibition; pIC50 7.5; human; PMID 41873579)
2. MAPK interacting serine/threonine kinase 2 [MKNK2] (inhibitor, inhibition; pIC50 8.5; human; PMID 41873579)
3. Pim-1 proto-oncogene, serine/threonine kinase [PIM1] (inhibitor, inhibition; pIC50 7.4; human; PMID 41873579)